Receptor: AT5G12110
Organism: Arabidopsis thaliana

Ligands in cell-cell communication lists:
AtCDC48B: listed by PlantPhoneDB; from plant.MAP
AtCDC48C: listed by PlantPhoneDB; from plant.MAP